checkpoint tnf
Organism: Homo sapiens
Source: ICELLNET, functional category of intercellular communication
Parent category: receptor

Members (6):
CD27, CD40, TNFRSF14, TNFRSF18, TNFRSF4, TNFRSF9